Organism: Homo sapiens
Source: miRTarBase
Content: experimentally tested microRNA to target interactions; genes are those of the organism named

Repressed targets with strong evidence (2):
- FOXM1 (forkhead box M1): Luciferase reporter assay, Western blotting, Immunoprecipitaion (IP), Immunohistochemistry (IHC), RNA-seq, qRT-PCR; PMID 31951855
- HMGB1 (high mobility group box 1): PAR-CLIP, luciferasereporterassay, westernblotting, qrt-pcr; PMID 31951855

Weak evidence from HITS-CLIP, PMID 19536157 (3):
MAML1, NUDT3, STK25

Weak evidence from HITS-CLIP, PMID 23313552 (4):
NEGR1, PARD6B, PERP, RUNX1

Weak evidence from HITS-CLIP, PMID 23706177 (1):
DIP2A

Weak evidence from HITS-CLIP, PMID 23824327 (7):
- AADAC (arylacetamide deacetylase)
- ZNF284 (zinc finger protein 284)
- HACE1 (HECT domain and ankyrin repeat containing E3 ubiquitin protein ligase 1)
- GXYLT2 (glucoside xylosyltransferase 2)
- DPH3 (diphthamide biosynthesis 3)
- CREB5 (cAMP responsive element binding protein 5)
- TLCD3A (TLC domain containing 3A)

Weak evidence from HITS-CLIP, PMID 27418678 (1):
- SDK2 (sidekick cell adhesion molecule 2)

Weak evidence from PAR-CLIP, PMID 20371350 (4):
NR3C1 FOXJ3 ALDOA SETD1B

Weak evidence from PAR-CLIP, PMID 21572407 (8):
- RORA (RAR related orphan receptor A)
- DMPK (DM1 protein kinase)
- CDK6 (cyclin dependent kinase 6)
- PPP1R12A (protein phosphatase 1 regulatory subunit 12A)
- IREB2 (iron responsive element binding protein 2)
- MARVELD2 (MARVEL domain containing 2)
- FOXO3 (forkhead box O3)
- PAWR (pro-apoptotic WT1 regulator)

Weak evidence from PAR-CLIP, PMID 22012620 (5):
- HNRNPA1 (heterogeneous nuclear ribonucleoprotein A1)
- EFNA5 (ephrin A5)
- PCSK1 (proprotein convertase subtilisin/kexin type 1)
- GRIN2B (glutamate ionotropic receptor NMDA type subunit 2B)
- ATF3 (activating transcription factor 3)

Weak evidence from PAR-CLIP, PMID 22100165 (2):
ARL5B MYNN

Weak evidence from PAR-CLIP, PMID 22291592 (2):
SLC23A1 ID2

Weak evidence from PAR-CLIP, PMID 23446348 (7):
ADAMTS4, MORF4L1, PLEKHA1, SLC2A3, SOD2, TOGARAM2, TYW5

Weak evidence from PAR-CLIP, PMID 23592263 (8):
- LIN54 (lin-54 DREAM MuvB core complex component)
- KNL1 (kinetochore scaffold 1)
- BLOC1S2 (biogenesis of lysosomal organelles complex 1 subunit 2)
- WEE1 (WEE1 G2 checkpoint kinase)
- ARHGAP39 (Rho GTPase activating protein 39)
- PHYKPL (5-phosphohydroxy-L-lysine phospho-lyase)
- ZWINT (ZW10 interacting kinetochore protein)
- CREBRF (CREB3 regulatory factor)

Weak evidence from PAR-CLIP, PMID 23708386 (1):
USP46

Weak evidence from PAR-CLIP, PMID 24398324 (1):
TRIM37

Weak evidence from PAR-CLIP, PMID 26701625 (1):
- LMNB2 (lamin B2)

Weak evidence from PAR-CLIP, PMID 27292025 (3):
- RFK (riboflavin kinase)
- HOXD9 (homeobox D9)
- NFIX (nuclear factor I X)

microRNA: hsa-miR-1179
